Target: NUCB2
Organism: Homo sapiens
Identifier: P80303
Protein name: Nucleobindin-2

Regulation collected from pathway and interaction resources:
FOXA1 (Hepatocyte nuclear factor 3-alpha) regulates transcription of NUCB2 [JASPAR, PAZAR, DoRothEA confidence C; PMID 21572391]
FOXP3 (Forkhead box protein P3) regulates transcription of NUCB2 [HTRIdb; PMID 20554955]
RUNX1 (Runt-related transcription factor 1) induces transcription of NUCB2 [ExTRI, NTNU.Curated, PAZAR, DoRothEA confidence D; PMID 20030931]
hsa-miR-149* targets the mRNA of NUCB2 [miRTarBase; PMID 33110207]
Binding partners, no direction known: GADD45A [InnateDB, Lit-BM-17; PMID 21988832]; NDN [HPRD, Lit-BM-17; PMID 10915798]

Intercellular roles and location: ecm, intracellular, secreted